Putative P
Functional Characterization and Localization of Pneumocystis carinii Lanosterol Synthase  . Tiffany M. Joffrion, et al. Eukaryot Cell. 2010 Jan;9(1):107-115. PMC2805306, F7

Putative P. carinii sterol pathway. A putative sterol biosynthetic pathway indicating genes that have been cloned and functionally characterized (gray, boldface) and genes that have not been detected in analyses (ND) is represented. Other genes listed include those where either genomic or cDNA sequences have been identified by the Pneumocystis genome project (http://pgp.cchmc.org/), but the genes have not been characterized. However, the sterol products of these reactions have been identified in previous analyses (). Two post-lanosterol pathways are proposed for P. carinii, one leading the formation of pneumocyterol (), as indicated by the dotted arrow, and another leading to the formation of episterol. Hatched arrows indicate steps that have not been determined due to the lack of detection of the genes involved.
